tert-butylphenyl diphenyl phosphate
Gallus gallus, Comparative Toxicogenomics Database, MeSH C046393

Tert-butylphenyl diphenyl phosphate results in increased expression of mRNA:
- ALAS1, CYP1A4, CYP3A7, MAT1A, PDK4, TXN (PMID 30133003)

Tert-butylphenyl diphenyl phosphate results in decreased expression of mRNA:
- FGA, IGF1, LBFABP, LEAP2, THRSP, TTR (PMID 30133003)

Effects on cell and tissue processes:
- tert-butylphenyl diphenyl phosphate results in increased negative regulation of ATP biosynthetic process, in Chick Embryo, Hepatocytes, Cells, Cultured (PMID 30652482)
- tert-butylphenyl diphenyl phosphate results in increased positive regulation of cell death, in Embryo, Nonmammalian, Hepatocytes, Cells, Cultured (PMID 30133003)
